Involvement of circRNAs in the Hippo signaling pathway
CircRNA-associated ceRNA network reveals ErbB and Hippo signaling pathways in hypopharyngeal cancer. Chun Feng, et al. Int J Mol Med. 2019 Jan;43(1):127-142. PMC6257835, Figure 7

Involvement of circRNAs in the Hippo signaling pathway. (A) miRNA-ceRNA network of Hippo signaling pathway. (B) Subnetwork consisting of circRNAs (hsa_circ_0008287 and hsa_circ_0005027)/miRNAs (hsa-miR-548c-3p) and Hippo pathway genes. circRNAs, circular RNAs; miRNA, microRNA; ceRNA, competing endogenous RNA.

Text mining of the figure suggests these Homo sapiens genes: PPP2R1B, PPP2R1A, PPP2CA, PPP1CC, PARD6G, PARD6B, PPP2R2A, PPP2R2B, PPP2R2C, PRKCI, NF2, PARD3, MOB1B, MOB1A, LATS2, ID2, SCRIB, SMAD2, SMAD3, SMAD4, SMAD7, SNAI2, SOX2, TCF7, TCF7L2, TEAD1, TEAD3, TGFB1, TGFB2, TGFBR1, TGFBR2, TP53BP2, TP73, WNT10B, WNT11, WNT16, ID1, GLI2, GDF6, FZD7, FZD6, FZD5, FZD4, FZD3, FZD1, FRMD6, FRMD1, FGF1, FBXW11, DVL3, DLG4, DLG3, DLG2, DLG1, CTNNB1, CTNNA3, CTNNA2, CTNNA1, WWC1, WWTR1, GSK3B, YWHAB, YWHAE, YWHAG, BTRC, BMPR2, BMPR1B, BMPR1A, BMP7, ACTB, BMP2, BMP4, YWHAH, YWHAQ, YWHAZ, AREG, CRB1, RASSF6, BMP5, LEF1, SAV1, BBC3, YAP1, PPP1CB, AXIN2, LATS1, CCND2, BMP8B, BIRC5
